Organism: Gnomonia sp. CS-52-56

Genes, in cluster order
- GnCytS1 (XCG46249.1; 2381 aa, -): polyketide synthase GnCytS1
- GnCytS2 (XCG46250.1; 2104 aa, +): polyketide synthase GnCytS2
- GnCyt1 (XCG46251.1; 411 aa, +): FAD-dependent monooxygenase GnCyt1
- GnCytT (XCG46252.1; 601 aa, +): major facilitator superfamily transporter GnCytT
- GnCytR (XCG46253.1; 489 aa, -): transcription factor GnCytR
- GnCyt2 (XCG46254.1; 189 aa, -): cupin domain-containing protein GnCyt2
- GnCyt3 (XCG46255.1; 292 aa, +): short-chain dehydrogenase/reductase GnCyt3
- GnCyt4 (XCG46256.1; 245 aa, -): short-chain dehydrogenase/reductase GnCyt4

References: PMID 38386630

The cluster makes cytosporone E (FunBGCs FBGC00740).